Relations of Homo sapiens MIR548AT in Comparative Toxicogenomics Database, through Pathway Commons

MIR548AT is affected by pinostrobin [PMID 37164308].